# mmu-miR-22-5p

Organism: Mus musculus
Source: miRTarBase
Content: experimentally tested microRNA to target interactions; genes are those of the organism named

Repressed targets with strong evidence (1):
- Tiam1 (T cell lymphoma invasion and metastasis 1): Immunohistochemistry, qRT-PCR, Western blot; PMID 25926441
